# yodT to yozE operon

Organism: Bacillus subtilis 168
Source: SubtiWiki

Genes in order:
1. yodT (BSU_19740): unknown
2. yodS (BSU_19730): unknown
3. yodR (BSU_19720): unknown
4. yodQ (BSU_19710): putative deacylase
5. yodP (BSU_19700): beta-lysine acetyltransferase
6. kamA (BSU_19690): lysine 2,3-aminomutase
7. yokU (BSU_19689): unknown
8. yozE (BSU_19680): unknown

Sigma factor: sigE
